N/A, Neurodegeneration leads to Overactivation, NMDARs
Key event relationship 3070, AOP-Wiki
Upstream event: N/A, Neurodegeneration
Downstream event: Overactivation, NMDARs

Part of:
- Neuron defect induced early behavioral change (AOP 471)